A KEGG ortholog group

## Reactions catalysed
Fatty acid + Oxygen + [Reduced NADPH---hemoprotein reductase] <=> omega-Hydroxy fatty acid + [Oxidized NADPH---hemoprotein reductase] + H2O (R01348)

## Pathways
Fatty acid degradation (map00071)

## Functional classification
KEGG Orthology (KO) > Brite Hierarchies > Protein families: metabolism > Cytochrome P450
Enzymes > 1. Oxidoreductases > 1.14  Acting on paired donors, with incorporation or reduction of molecular oxygen > 1.14.14  With reduced flavin or flavoprotein as one donor, and incorporation of one atom of oxygen into the other donor > 1.14.14.80  this ortholog
Cytochrome P450 > Cytochrome P450, fungi type > CYP52 family

The ortholog described above: long-chain fatty acid omega-monooxygenase
KEGG ortholog K22887
Symbol: CYP52M1
EC: 1.14.14.80

## Cross-references
COG: COG2124

## References
Huang FC et al. Expression and characterization of CYP52 genes involved in the biosynthesis of sophorolipid and alkane metabolism from Starmerella bombicola. Appl Environ Microbiol 80:766-76 (2014) doi:10.1128/AEM.02886-13
Van Bogaert IN et al. The biosynthetic gene cluster for sophorolipids: a biotechnological interesting biosurfactant produced by Starmerella bombicola. Mol Microbiol 88:501-9 (2013) doi:10.1111/mmi.12200
